Regulator: KPNA3
Type: protein
Organism: Homo sapiens
Identifier: O00505
Protein name: Importin subunit alpha-4

Targets:
- KPNA3 up-regulates NOTCH (protein family) by relocalization. PMID 20454918
- KPNA3 up-regulates NOTCH1 by relocalization. PMID 20454918